# (GlcNAc)2 (LFuc)1 (Man)5 (Asn)1
KEGG glycan G05147

## Properties
- Mass: 1363.2 (Asn)
- Composition: (GlcNAc)2 (LFuc)1 (Man)5 (Asn)1

## Cross-references
- CCSD
- GlyTouCan: G41802UK
- JCGGDB: JCGG-STR002263
